AML1-ETO
Type: fusion protein
Organism: Homo sapiens
Identifier: SIGNOR-FP1

Targets:
1. AML1-ETO (fusion protein) up-regulates the activity of AP1 (complex) by binding. PMID 10208431
2. AML1-ETO (fusion protein) down-regulates the activity of CEBPA by binding. PMID 11283671
3. AML1-ETO (fusion protein) down-regulates the activity of Core Binding Factor complex (complex) by binding. PMID 15829516
4. AML1-ETO (fusion protein) down-regulates the activity of JUN by binding. PMID 12393465
5. AML1-ETO (fusion protein) down-regulates the activity of SPI1 by binding. PMID 18519037
6. AML1-ETO (fusion protein) increases the expression of KIT by transcriptional regulation (indirect). PMID 29236325
7. AML1-ETO (fusion protein) increases the expression of PTGS2 by transcriptional regulation (indirect). PMID 23645839
8. AML1-ETO (fusion protein) down-regulates CDKN2A by transcriptional regulation. PMID 12091906
9. AML1-ETO (fusion protein) represses the expression of JAK2 by transcriptional regulation (indirect). PMID 22740448
10. AML1-ETO (fusion protein) represses the expression of PTPRC by transcriptional regulation (indirect). PMID 22740448
11. AML1-ETO (fusion protein) represses the expression of hsa-mir-223 (microRNA) by transcriptional regulation. PMID 25477897